Regulated operon: yjeA
Organism: Bacillus subtilis 168
Source: DBTBS 4.1

Genes
Genes Synonyms Direction Genome position Function COG ID
yjeA
+ 1281128..1282531 COG0726G

Operon evidence: Genome analysis
Reference: Bisicchia P, et al. (2007)

Promoters

Binding factor Regulation Location Absolute position Binding seq.(cis-element) Experimental evidence
YycF Negative -5:+17 1281022..1281044 AAATGTGAAATAAATGTTACTAC Bisicchia P, et al. (2007): AR RG GS HM
SigA Promoter -50:+10 1280977..1281036 TCCTTAAAAAGGATTGACATGAACTTCTAAATCTCATAGTATTACAAATGTGAAATAAAT Bisicchia P, et al. (2007): PE

Terminator

Terminator sequence Absolute position Position from stop codon Free energy [kcal/mol] Downstream of
TAAAAAACAAAGAGAAGCGAAATAAATTAGAAAAGGCTGTCCGTACGGACAGCCTTTTTTCTATTTAAT
                                  >>>>>>>>    <<<<<<<<
1282541..1282560
10..29
-17.3
yjeA
